rRNA containing N1-methylguanine (cpd12478) in ModelSEED biochemistry

formula C21H28N5O20P3R2, charge -4, mass 687.0

Synonyms: N1-Methylguanine in tRNA(Phe)

KEGG C04152, C20688

Formed in:
- S-Adenosyl-L-methionine + rRNA <=> S-Adenosyl-homocysteine + rRNA containing N1-methylguanine (rxn07213, EC 2.1.1.187, 2.1.1.188)
Consumed in:
- S-Adenosyl-L-methionine + Pyruvate + rRNA containing N1-methylguanine <=> H2O + CO2 + L-Methionine + 5'-Deoxyadenosine + 4-Demethylwyosine in tRNA(Phe) (rxn40321, EC 4.1.3.44)